Acetyl-CoA biosynthesis in Fructilactobacillus sanfranciscensis (Lactobacillus sanfranciscensis)

Class: Metabolic intermediate biosynthesis

Sub-pathway: acetyl-CoA from acetate
Step 1 of 2: Acetate kinase, gene ackA, UniProt Q9F1X7, EC 2.7.2.1
  acetate + ATP = acetyl phosphate + ADP [RHEA:11352]
  Cofactors: Mg(2+), Mn(2+)
  Location: Cytoplasm
  Function: Catalyzes the formation of acetyl phosphate from acetate and ATP. Can also catalyze the reverse reaction.
  Evidence for the pathway: by sequence model
